EC 1.1.1.121: aldose 1-dehydrogenase (NAD(+))

Class: Oxidoreductases (EC 1.-.-.-) > Acting on the CH-OH group of donors (EC 1.1.-.-) > With NAD(+) or NADP(+) as acceptor (EC 1.1.1.-)
Reaction catalysed:
- an aldopyranose + NAD(+) = aldono-1,5-lactone + NADH + H(+)
Rhea reactions: an aldopyranose + NAD(+) = aldono-1,5-lactone + NADH + H(+) (RHEA:15917)
Comments:
- Acts on D-glucose, 2-deoxy- and 6-deoxy-D-glucose, D-galactose, 6-deoxy-D-galactose, 2-deoxy-L-arabinose and D-xylose.
